Organism: Yersinia pseudotuberculosis serotype O:1b (strain IP 31758)

Sub-pathway: L-glutamate 5-semialdehyde from L-glutamate
Step 1 of 2: Glutamate 5-kinase, gene proB (YpsIP31758_3150), UniProt A7FLI2, EC 2.7.2.11
  L-glutamate + ATP = L-glutamyl 5-phosphate + ADP [RHEA:14877]
  Location: Cytoplasm
  Function: Catalyzes the transfer of a phosphate group to glutamate to form L-glutamate 5-phosphate.
  Evidence for the pathway: by sequence model
Step 2 of 2: Gamma-glutamyl phosphate reductase, gene proA (YpsIP31758_3149), UniProt A7FLI1, EC 1.2.1.41
  L-glutamate 5-semialdehyde + phosphate + NADP(+) = L-glutamyl 5-phosphate + NADPH + H(+) [RHEA:19541]
  Location: Cytoplasm
  Function: Catalyzes the NADPH-dependent reduction of L-glutamate 5-phosphate into L-glutamate 5-semialdehyde and phosphate. The product spontaneously undergoes cyclization to form 1-pyrroline-5-carboxylate.
  Evidence for the pathway: by sequence model

Pathway: L-proline biosynthesis (amino-acid biosynthesis) in Yersinia pseudotuberculosis serotype O:1b (strain IP 31758).
